Some of the effects brought about by HCV on insulin signaling in hepatocytes
Hepatitis C Virus Infection: Molecular Pathways to Steatosis, Insulin Resistance and Oxidative Stress. Sophie Clément, et al. Viruses. 2009 Sep;1(2):126-143. PMC3185489, F2

Schematic representation of some of the effects brought about by HCV on insulin signaling in hepatocytes. HCV has been shown to interfere with the insulin pathway at multiple non-exclusive levels: The HCV core can activate inhibitors of insulin signaling including the mammalian target of rapamycin (mTOR) and the suppressor of cytokine signaling (SOCS)-3 and c-Jun N-terminal kinase (JNK), either directly or indirectly via an increased secretion of tumor necrosis factor (TNF)-α, which suppress IRS-1 activation of phosphatidylinositol 3 (PI3)-kinase. Among the indirect mechanisms, an increased endoplasmic reticulum (ER) stress can lead to the activation of the protein phosphatase 2A (PP2A), an inhibitor of Akt. Activation of PP2A may also dephosphorylate the AMP-activated kinase (AMPK), a key regulator of gluconeogenesis. PKD1/2: protein kinase D1/2; p85/p110: subunits p85 and p110 of PI3-kinase. Numbers refer to the bibliographic references.

Automatic matches of the figure's words to Homo sapiens gene names (unchecked): IRS1, MTOR, PKD1, PKD2
